Pathway: N(7)-methylguanine-tRNA biosynthesis
Organism: Pseudomonas syringae pv. tomato (strain ATCC BAA-871 / DC3000)

Class: tRNA modification

Member: tRNA (guanine-N(7)-)-methyltransferase, gene trmB (PSPTO_0435), UniProt Q88AF5, EC 2.1.1.33
  guanosine(46) in tRNA + S-adenosyl-L-methionine = N(7)-methylguanosine(46) in tRNA + S-adenosyl-L-homocysteine [RHEA:42708]
  Function: Catalyzes the formation of N(7)-methylguanine at position 46 (m7G46) in tRNA.
  Evidence for the pathway: by sequence model
